Monoterpenol (cpd11764) in ModelSEED biochemistry

formula HOR, charge 0, mass 18.0; SMILES *O

KEGG C00863

Formed in:
- H2O + Monoterpenyl diphosphate <=> PPi + H+ + Monoterpenol (rxn06295, EC 3.1.7.3)
Consumed in:
- Acetyl-CoA + Monoterpenol <=> CoA + Monoterpenol acetate ester (rxn06296, EC 2.3.1.69)